Organism: Danio rerio

Components:
UniProt E7FCY1
sass6 (Spindle assembly abnormal protein 6 homolog, UniProt Q7ZVT3)
stil (SCL-interrupting locus protein homolog, UniProt Q8JGS1)

PDB structures: 2Y3W, 4BXR, 4LD3, 4LZF
Evidence: biological system reconstruction evidence based on inference from background scientific knowledge used in manual assertion (ECO:0005547)
References: PMID 24052813

Complex: CPAP-STIL complex
Complex Portal accession: CPX-1154
Also called: CPAP-SASS6-STIL complex

A protein complex that is required for centriole biogenesis and duplication. During procentriole formation during G1/S transition, PKL4 (Q7ZVS3) activates STIL by phosphorylating its STAN domain, then activated STIL loads SASS6 and CENPJ (CPAP) to the base of the procentriole to initiate procentriole assembly. Together with CEP135 (Q5RG45), CENPJ and SASS6 form the central scaffolding of the 9-fold symmetry of the procentriole. In the assembled centriole 9 homodimers of SASS6 form the central waggon wheel while CEP135 and CENPJ connect SASS6 to the microtubules. Lack of the complex or any of its subunits leads to a loss of centriole formation or spindle formation while overexpression leads to overly long centrioles.

Properties: CENPJ (CPAP) contains a conserved C-terminal TCP domain (called G-box) which interacts with the highly conserved, proline-rich, CR2 motif of STIL in the process of procentriole growth. All three subunits form homodimers in vitro but the likely stoichometry for this complex is CENPJ:SASS6:STIL 1:2:1. CENPJ Glu1021 is crucial for the binding to STIL. STIL may bind both, SASS6 and CENPJ, but evidence is currently missing.

Gene Ontology: positive regulation of spindle assembly (GO:1905832); positive regulation of mitotic spindle organization (GO:0110028); positive regulation of centriole replication (GO:0046601); cytoplasm (GO:0005737); microtubule binding (GO:0008017); positive regulation of G1/S transition of mitotic cell cycle (GO:1900087); procentriole replication complex (GO:0120099)